MNXR197430: reaction in the MetaNetX namespace

Reaction: 2-oxopent-4-enoate (MNXM1364411) + H(+) (MNXM1) + salicylate (MNXM730078) = 2-Hydroxy-6-oxo-6-(2-hydroxyphenyl)-hexa-2,4-dienoate (MNXM1372034) + H2O (WATER)
Mass and charge balanced.

The same reaction in each source database:
- ModelSEED rxn43673: H2O + 2-Hydroxy-6-oxo-6-(2-hydroxyphenyl)-hexa-2,4-dienoate = H+ + SALC + (2Z)-2-hydroxypenta-2,4-dienoate
